Reaction: S-adenosyl-L-homocysteine (MNXM1102167) + ubiquinol-8 (MNXM191) + H(+) (MNXM1) = S-adenosyl-L-methionine (MNXM1363767) + 2-Octaprenyl-3-methyl-5-hydroxy-6-methoxy-1,4-benzoquinol (MNXM1363937)
Mass and charge balanced.

The same reaction in each source database:
- BiGG: S-Adenosyl-L-homocysteine + H+ + Ubiquinol-8 = 2-Octaprenyl-3-methyl-5-hydroxy-6-methoxy-1,4-benzoquinol + S-Adenosyl-L-methionine
- BiGG: S-Adenosyl-L-homocysteine + H+ + Ubiquinol-8 = S-Adenosyl-L-methionine + 2-Octaprenyl-3-methyl-5-hydroxy-6-methoxy-1,4-benzoquinol
- VMH: S-Adenosyl-L-methionine + 2-Octaprenyl-3-methyl-5-hydroxy-6-methoxy-1,4-benzoquinol => h + S-Adenosyl-L-homocysteine + Ubiquinol-8

Names: 3-Dimethylubiquinonol 3-methyltransferase; 3-Dimethylubiquinonol3-methyltransferase(mitochondrial); 3-demethylubiquinol 3-O-methyltransferase
EC numbers: 2.1.1.64 (3-demethylubiquinol 3-O-methyltransferase)
Source identifiers: BiGG DMQMT, BiGG DMQMTm, VMH DMQMT
MetaNetX MNXR198572
